SPANXB1 (SPANX family, member B1)
Signalling relations curated in SPIKE. Organism: Homo sapiens.

- Interacts with: GBP3 [PMID 19665976]; ATL2 (IP) [PMID 19665976]